CP 96345
Mus musculus, Comparative Toxicogenomics Database, MeSH C066892

CP 96345 results in decreased activity of protein:
- Pnoc, Tac1 (PMID 10490918)

Effects on cell and tissue processes:
- CP 96345 promotes the reaction [TAC1 protein modified form results in increased positive regulation of cytosolic calcium ion concentration], in Myenteric Plexus, Neuroglia (PMID 30116771)
